Equation: 3-hydroxy-2-methylpropanoyl-CoA + H2O = 3-hydroxy-2-methylpropanoate + CoA + H(+)
Left side:
- 3-hydroxy-2-methylpropanoyl-CoA [3-hydroxy-2-methylpropanoyl-CoA(4−)]: CHEBI:57340; formula C25H38N7O18P3S, charge -4; SMILES CC(CO)C(=O)SCCNC(=O)CCNC(=O)[C@H](O)C(C)(C)COP(=O)([O-])OP(=O)([O-])OC[C@H]1O[C@@H](n2cnc3c(N)ncnc32)[C@H](O)[C@@H]1OP(=O)([O-])[O-]
- H2O [water]: CHEBI:15377; formula H2O, charge 0; SMILES O
Right side:
- 3-hydroxy-2-methylpropanoate [3-hydroxyisobutyrate]: CHEBI:11805; formula C4H7O3, charge -1; SMILES CC(CO)C(=O)[O-]
- CoA [coenzyme A(4−)]: CHEBI:57287; formula C21H32N7O16P3S, charge -4; SMILES CC(C)(COP(=O)([O-])OP(=O)([O-])OC[C@H]1O[C@@H](n2cnc3c(N)ncnc32)[C@H](O)[C@@H]1OP(=O)([O-])[O-])[C@@H](O)C(=O)NCCC(=O)NCCS
- H(+) [hydron]: CHEBI:15378; formula H, charge 1; SMILES [H+]
Reaction SMILES (left to right): CC(CO)C(=O)SCCNC(=O)CCNC(=O)[C@H](O)C(C)(C)COP(=O)([O-])OP(=O)([O-])OC[C@H]1O[C@@H](N2C=NC3=C2N=CN=C3N)[C@H](O)[C@@H]1OP(=O)([O-])[O-].[H]O[H]>>CC(CO)C(=O)[O-].CC(C)(COP(=O)([O-])OP(=O)([O-])OC[C@H]1O[C@@H](N2C=NC3=C2N=CN=C3N)[C@H](O)[C@@H]1OP(=O)([O-])[O-])[C@@H](O)C(=O)NCCC(=O)NCCS.[H+]
Status: approved, chemically balanced.
Specific form of: a short-chain fatty acyl-CoA + H2O = a short-chain fatty acid + CoA + H(+) (RHEA:68180)

Enzymes curated in Swiss-Prot (15 proteins, 13 organisms):
- Arabidopsis thaliana (Mouse-ear cress): At2g30650 (Q1PEY5); At2g30660 (Q6NMB0); CHY1 (Q9LKJ1; experimental; PMID:11404361)
- Homo sapiens (Human): HIBCH (Q6NVY1; experimental; PMID:8824301)
- Rattus norvegicus (Rat): Hibch (Q5XIE6; experimental; PMID:8188708)
- Saccharomyces cerevisiae (strain ATCC 204508 / S288c) (Baker's yeast): EHD3 (P28817; experimental; PMID:12697341)
- Bos taurus (Bovine): HIBCH (Q2HJ73)
- Danio rerio (Zebrafish) (Brachydanio rerio): hibch (Q58EB4)
- Dictyostelium discoideum (Social amoeba): hibch (Q55GS6)
- Gallus gallus (Chicken): HIBCH (Q5ZJ60)
- Mus musculus (Mouse): Hibch (Q8QZS1)
- Neurospora crassa (strain ATCC 24698 / 74-OR23-1A / CBS 708.71 / DSM 1257 / FGSC 987): ehd3 (Q1K7A4; by similarity)
- Schizosaccharomyces pombe (strain 972 / ATCC 24843) (Fission yeast): snr1 (O74802; by similarity)
- Xenopus laevis (African clawed frog): hibch (A2VDC2)
- Xenopus tropicalis (Western clawed frog) (Silurana tropicalis): hibch (Q28FR6)

Literature: PMID:11404361, PMID:8824301, PMID:14518977, PMID:12697341, PMID:8188708

Enzyme classification: EC 3.1.2.4, 3-hydroxyisobutyryl-CoA hydrolase
Gene Ontology function: GO:0003860 3-hydroxyisobutyryl-CoA hydrolase activity
Cross-references: M-CSA M0345; KEGG R03352
Rhea entry RHEA:20888.
